Ligand: SEC10
Organism: Arabidopsis thaliana

Receptors in cell-cell communication lists:
ARA6: listed by PlantPhoneDB; from STRING
ARA7: listed by PlantPhoneDB; from STRING
AUX1 (Auxin transporter protein 1): listed by PlantPhoneDB; from STRING
ICR1 (Interactor of constitutive active ROPs 1): listed by PlantPhoneDB; from STRING
PI-4KBETA2: listed by PlantPhoneDB; from interactome2.0
PIP1B: listed by PlantPhoneDB; from BIOGRID
RAB8: listed by PlantPhoneDB; from STRING
RAB8C: listed by PlantPhoneDB; from STRING
RABA1b: listed by PlantPhoneDB; from STRING
RABA5d: listed by PlantPhoneDB; from STRING
RABE1c: listed by PlantPhoneDB; from STRING
RABE1e: listed by PlantPhoneDB; from STRING; from interactome2.0
RAC3: listed by PlantPhoneDB; from STRING; from interactome2.0
SYP121 (Syntaxin-121): listed by PlantPhoneDB; from STRING